Cilastatin
Homo sapiens, Comparative Toxicogenomics Database, MeSH D015377

Cilastatin results in decreased activity of protein:
- DPEP1 (PMID 30664745)

Interactions in context:
- Cilastatin inhibits the reaction [Vancomycin results in decreased expression of and affects the localization of ABCB1 protein] (PMID 28549670)
- Cilastatin results in increased expression of and affects the localization of ABCB1 protein (PMID 28549670)

Effects on cell and tissue processes:
- Cilastatin inhibits the reaction [Vancomycin results in decreased export across plasma membrane], in Kidney Tubules, Proximal, Cell Line, Transformed (PMID 28549670)
- Cilastatin inhibits the reaction [[Vancomycin results in decreased export across plasma membrane] which results in decreased export of calcein AM], in Kidney Tubules, Proximal, Cell Line, Transformed (PMID 28549670)
- Cilastatin inhibits the reaction [Vancomycin results in increased lipid oxidation], in Kidney Tubules, Proximal, Cell Line, Transformed (PMID 28549670)
- Cilastatin inhibits the reaction [[Vancomycin results in increased lipid oxidation] which results in increased abundance of Malondialdehyde], in Kidney Tubules, Proximal, Cell Line, Transformed (PMID 28549670)
- Cilastatin inhibits the reaction [Vancomycin results in increased peptidase activator activity involved in apoptotic process], in Kidney Tubules, Proximal, Cell Line, Transformed (PMID 28549670)
- Cilastatin inhibits the reaction [Vancomycin results in decreased positive regulation of cell population proliferation], in Kidney Tubules, Proximal, Cell Line, Transformed (PMID 28549670)
- Cilastatin inhibits the reaction [Vancomycin results in increased positive regulation of reactive oxygen species biosynthetic process], in Kidney Tubules, Proximal, Cell Line, Transformed (PMID 28549670)
- Cilastatin inhibits the reaction [Vancomycin results in decreased protein localization to plasma membrane], in Kidney Tubules, Proximal, Cell Line, Transformed (PMID 28549670)
- Cilastatin inhibits the reaction [[Vancomycin results in decreased protein localization to plasma membrane] which affects the localization of ABCB1 protein], in Kidney Tubules, Proximal, Cell Line, Transformed (PMID 28549670)
- Cilastatin results in increased protein localization to plasma membrane, in Kidney Tubules, Proximal, Cell Line, Transformed (PMID 28549670)
- [Cilastatin results in increased protein localization to plasma membrane] which affects the localization of ABCB1 protein, in Kidney Tubules, Proximal, Cell Line, Transformed (PMID 28549670)
